4-O-methylhonokiol
Mus musculus, Comparative Toxicogenomics Database, MeSH C542058

Interactions in context:
- [Ethanol co-treated with Carbon Tetrachloride co-treated with 4-O-methylhonokiol] results in increased expression of ACTA2 mRNA (PMID 28689299)
- [Ethanol co-treated with Carbon Tetrachloride co-treated with 4-O-methylhonokiol] results in increased expression of CCL3 mRNA (PMID 28689299)
- [Ethanol co-treated with Carbon Tetrachloride co-treated with 4-O-methylhonokiol] results in increased expression of CYP4A14 (PMID 28689299)
- [Ethanol co-treated with Carbon Tetrachloride co-treated with 4-O-methylhonokiol] results in decreased expression of DAGLB mRNA (PMID 28689299)
- [Ethanol co-treated with Carbon Tetrachloride co-treated with 4-O-methylhonokiol] results in increased expression of GPT protein (PMID 28689299)
- [Ethanol co-treated with Carbon Tetrachloride co-treated with 4-O-methylhonokiol] results in decreased expression of IFNG mRNA (PMID 28689299)
- [Ethanol co-treated with Carbon Tetrachloride co-treated with 4-O-methylhonokiol] results in increased expression of MMP13 mRNA (PMID 28689299)
- [Ethanol co-treated with Carbon Tetrachloride co-treated with 4-O-methylhonokiol] results in increased expression of MMP2 mRNA (PMID 28689299)
- [Ethanol co-treated with Carbon Tetrachloride co-treated with 4-O-methylhonokiol] results in increased expression of MMP3 mRNA (PMID 28689299)
- [Ethanol co-treated with Carbon Tetrachloride co-treated with 4-O-methylhonokiol] results in decreased expression of PPARG mRNA (PMID 28689299)
- 4-O-methylhonokiol inhibits the reaction [[Ethanol co-treated with Carbon Tetrachloride] results in decreased expression of RIPK1 mRNA] (PMID 28689299)
- [Ethanol co-treated with Carbon Tetrachloride co-treated with 4-O-methylhonokiol] results in increased expression of TGFB1 mRNA (PMID 28689299)
- [Ethanol co-treated with Carbon Tetrachloride co-treated with 4-O-methylhonokiol] results in increased expression of TNF mRNA (PMID 28689299)

Effects on cell and tissue processes:
- 4-O-methylhonokiol inhibits the reaction [[Ethanol co-treated with Carbon Tetrachloride] results in increased inflammatory response], in Liver (PMID 28689299)
- [Ethanol co-treated with Carbon Tetrachloride co-treated with 4-O-methylhonokiol] results in increased necrotic cell death, in Liver (PMID 28689299)
